The Yin and Yang of Hepatitis C: Synthesis and Decay of HCV RNA
The Yin and Yang of Hepatitis C: Synthesis and Decay of HCV RNA. You Li, et al. Nat Rev Microbiol. ;13(9):544-558. PMC4756644, F3

(a) Host mRNAs differ from HCV RNA with respect to the presence of a 5′m7GpppN cap and a 3′ poly(A) tail, both of which help to stabilize host cell mRNA. General mRNA decay initiates with removal of the 3′ poly(A) tail by a deadenylase complex and is followed by either 5′-to-3′ or 3′-to-5′ degradation. In the 3′-to-5′ pathway, the RNA body is degraded by the 3′ exosome complex. The residual cap-oligonucleotide is cleaved by the scavenger decapping enzyme, DCPS. In the 5′-to-3′ pathway, the 5′ cap is removed by decapping enzymes and the RNA body degraded by the cytoplasmic 5′ exonuclease, XRN1. (b) Positive-strand HCV RNA possesses a 5′ triphosphate and terminates in a stable 3′ stem-loop. Its decay by constitutive mRNA decay pathways commences with removal of the 5′ triphosphate by an unknown cellular pyrophosphatase, followed by XRN1-mediated degradation as in the host mRNA 5′-to-3′decay pathway. HCV RNAs are protected from decay by their location within the detergent-resistant membranes of the membranous web, and by miR-122 interactions with the 5′UTR. Whether miR-122 mediates protection against the putative pyrophosphatase or XRN1 (or both) is not known. Unlike decay of host mRNAs, the exosome complex plays no role in this process. Interferon and cytokine-inducible endoribonucleases and exoribonucleases represent alternative mechanisms for degradation of HCV RNA. Whereas these ribonucleases are actively expressed within the HCV-infected liver, their level of expression may be moderated by the ability of the HCV NS3/4A protease to cleave key adaptor proteins involved in signaling from pathogen recognition receptors such as RIG-I and Toll-like receptors (TLRs) that are capable of sensing the presence of foreign RNA.
